Relations of Homo sapiens RPS27A in PhosphoSitePlus, through Pathway Commons

RPS27A has its phosphorylation controlled by PINK1 [PMID 19651622, 22617229, 23186163, 23684622, 23737553, 24660806 and 27 more].